An enzyme

[Reaction]
* UDP-N-acetyl-alpha-D-glucosamine + ribostamycin = UDP + 2'''-acetyl-6'''-hydroxyneomycin C

[Reactions in KEGG]
* UDP-N-acetyl-alpha-D-glucosamine + Ribostamycin <=> UDP + 2'''-N-Acetyl-6'''-deamino-6'''-hydroxyneomycin C (R08900)

[Substrates]
* UDP-N-acetyl-alpha-D-glucosamine; ribostamycin

[Products]
* UDP; 2'''-acetyl-6'''-hydroxyneomycin C

[Pathways]
* Neomycin, kanamycin and gentamicin biosynthesis (map00524)
* Biosynthesis of secondary metabolites (map01110)

Name of this enzyme: UDP-GlcNAc:ribostamycin N-acetylglucosaminyltransferase
EC 2.4.1.285
Class: Transferases > Glycosyltransferases > Hexosyltransferases
Systematic name: UDP-N-acetyl-alpha-D-glucosamine:ribostamycin N-acetylglucosaminyltransferase
Also called: neoK (gene name)

[Comment]
* Involved in biosynthesis of the aminoglycoside antibiotic neomycin. Requires a divalent metal ion, optimally Mg2+, Mn2+ or Co2+.

[Orthologs]
* UDP-N-acetyl-D-glucosamine:ribostamycin N-acetyl-D-glucosaminyltransferase (neoK, K13556)

[History]
* EC 2.4.1.285 created 2012

[References]
* Yokoyama K et al. Involvement of two distinct N-acetylglucosaminyltransferases and a dual-function deacetylase in neomycin biosynthesis. Chembiochem 9:865-9 (2008) PMID:18311744
